Dual targeting of TIGIT and VISTA in non-small-cell lung cancer immunotherapy
Dual targeting of TIGIT and VISTA in non-small-cell lung cancer immunotherapy. Alaa A. A. Aljabali, et al. EXCLI J. 2025;24(NA). PMC12521746, F4

Immunoregulatory Network of TIGIT and VISTA pathways in T-cell exhaustion and suppression. This figure depicts a complex network of immune interactions involving the TIGIT and VISTA signaling pathways. The central node, TIGIT, is connected to multiple immune checkpoint molecules, including CTLA4, PDCD1, LAG3, and CD283, which are involved in T-cell checkpoint signaling and immunosuppression. TIGIT also regulates the expression of HLA-A in antigen processing and presentation (yellow box). The VISTA-VSIR signaling axis (blue box) interacts with IL10, inducing T-cell exhaustion through cytokine and chemokine production (green box), particularly CXCL13 and IFNG production. Additionally, TIGIT influences regulatory T cells (Treg suppressor, gray box) and modulates the production of cytotoxic molecules (GZMA, MKB7) in the immune response. This network emphasizes the interplay between immune checkpoints, cytokines, and chemokines in controlling T-cell function and exhaustion in the tumor microenvironment

Text mining of the figure suggests these Homo sapiens genes: HLA-A, HAVCR2, CD274, GZMA, FOXP3, CTLA4, TIGIT, CD226, PDCD1, LAG3, STAT3, VSIR, CXCL13
Text mining of the figure suggests these Mus musculus genes: Havcr2, Cd274, Gzma, Foxp3, Ctla4, Tigit, Cd226, Pdcd1, Lag3, Stat3, Vsir, Cxcl13
